Reaction: L-Pyrrolysine-AMP + diphosphate = L-Pyrrolysine + ATP
Not balanced or not checked.
Compounds:
- L-Pyrrolysine-AMP (MNXM1137360; sabiorkM:31775)
- diphosphate (MNXM11; chebi:33019), HO7P2, charge -3, SMILES [H]OP(=O)([O-])OP(=O)([O-])[O-]
- L-Pyrrolysine (MNXM1137361; sabiorkM:31776)
- ATP (MNXM3; chebi:30616), C10H12N5O13P3, charge -4, SMILES NC1=NC=NC2=C1N=CN2[C@@H]1O[C@H](COP(=O)([O-])OP(=O)([O-])OP(=O)([O-])[O-])[C@@H](O)[C@H]1O

The same reaction in each source database:
- SABIO-RK: ATP + L-Pyrrolysine = Diphosphate + L-Pyrrolysine-AMP

Names: pyrrolysine--tRNA(Pyl) ligase
EC numbers: 6.1.1.26 (pyrrolysine--tRNA(Pyl) ligase)
Source identifiers: SABIO-RK 15630
MetaNetX MNXR195039
